Automatic matches of the figure's words to Homo sapiens gene names (unchecked): SOS2, SOS1

Caption: Regulation of Na+ and K+ ion homeostasis by the SOS pathway. Excess Na+ ions elicit a calcium signaling pathway that activates the SOS1–SOS3 protein kinase complex, which stimulates the SOS1 and sodium proton antiporter (NHX-2) exchange activity and, thus, regulates the expression of genes encoding them.
Paper: Ascorbate–Glutathione Oxidant Scavengers, Metabolome Analysis and Adaptation Mechanisms of Ion Exclusion in Sorghum under Salt Stress. Himani Punia, et al. Int J Mol Sci. 2021 Dec;22(24):13249. PMC8704531, F13
Pathway figure: Ascorbate–Glutathione Oxidant Scavengers, Metabolome Analysis and Adaptation Mechanisms of Ion Exclusion in Sorghum under Salt Stress
